Aminosugar metabolism in Homo sapiens
Subsystem of Recon3D flux-consistent model, a genome-scale metabolic model of Homo sapiens, version 3.01. It holds 32 reactions and 31 genes.

1. N-Acetylgalactosamine Kinase (ACGALK), EC 2.7.1.157, 2.7.1.162
   Adenosine Triphosphate + N-Acetyl-D-Galactosamine => Proton + Adenosine Diphosphate + N-Acetyl-D-Galactosamine 1-Phosphate  (cytosol)

2. UDP-N-Acetylgalactosamine Diphosphorylase (UAGALDP), EC 2.7.7.83
   Proton + N-Acetyl-D-Galactosamine 1-Phosphate + Uridine-5'-TrIphosphate => Diphosphate + Uridine-5'-Diphosphate-N-Acetyl-D-Galactosamine  (cytosol)

3. UDP-N-Acetylglucosamine 4-Epimerase (UAG4E), EC 5.1.3.7
   Uridine-5'-Diphosphate-N-Acetyl-Alpha-D-Glucosamine <=> Uridine-5'-Diphosphate-N-Acetyl-D-Galactosamine  (cytosol)
   Genes: GALE or GALE

4. N-Acetylgalactosamine Kinase (ITP) (ACGALK2)
   N-Acetyl-D-Galactosamine + Iinosine-5'-Triphosphate => Proton + N-Acetyl-D-Galactosamine 1-Phosphate + Inosine-5'-Diphosphate  (cytosol)

5. N-Acetylneuraminate 9-Phosphate Pyruvate-Lyase (Pyruvate-Phosphorylating) (ACNAM9PL2), EC 2.5.1.56
   Water + Phosphoenolpyruvate + D-Mannose 6-Phosphate => Orthophosphate + 2-Keto-3-Deoxy-D-Glycero-D-Galactononic Acid 9-Phosphate  (cytosol)
   Genes: NANS
   Evidence: PMID 10749855
   Note: EC-2.5.1.56 NCD

6. 2-Keto-3Deoxy-D-Glycero-D-Galactononic Acid Phosphohydrolase (KDNH)
   Water + 2-Keto-3-Deoxy-D-Glycero-D-Galactononic Acid 9-Phosphate => Orthophosphate + 2-Keto-3-Deoxy-D-Glycero-D-Galactononic Acid  (cytosol)

7. Chitinase (CHTNASE), EC 3.2.1.14
   2 Water + Chitin => 3 N-Acetyl-D-Glucosamine  (cytosol)
   Genes: CHIA or MANSC1 or CHIT1
   Evidence: PMID 11085997

8. N-Acetylglucosamine Kinase (ACGAMK), EC 2.7.1.59
   Adenosine Triphosphate + N-Acetyl-D-Glucosamine => Proton + Adenosine Diphosphate + N-Acetyl-D-Glucosamine 6-Phosphate  (cytosol)
   Genes: NAGK
   Evidence: PMID 10824116

9. Phosphoacetylglucosamine Mutase (ACGAMPM), EC 5.4.2.3
   N-Acetyl-D-Glucosamine 6-Phosphate <=> N-Acetyl-D-Glucosamine 1-Phosphate  (cytosol)
   Genes: PGM3
   Evidence: PMID 11004509

10. UDP-N-Acetylglucosamine Diphosphorylase (UAGDP), EC 2.7.7.23
   Proton + N-Acetyl-D-Glucosamine 1-Phosphate + Uridine-5'-TrIphosphate => Diphosphate + Uridine-5'-Diphosphate-N-Acetyl-Alpha-D-Glucosamine  (cytosol)
   Genes: UAP1 or UAP1L1
   Evidence: PMID 9603950

11. UDP-N-Acetyl-D-Glucosamine 2-Epimerase (Hydrolysis) (UAG2EMAi), EC 5.1.3.14
   Water + Uridine-5'-Diphosphate-N-Acetyl-Alpha-D-Glucosamine => Proton + Uridine Diphosphate + N-Acetyl-D-Mannosamine  (cytosol)
   Genes: GNE
   Evidence: PMID 10330343, 10431835

12. N-Acetylneuraminate Lyase (Reversible) (ACNMLr), EC 4.1.3.3
   N-Acetylneuraminate <=> Pyruvate + N-Acetyl-D-Mannosamine  (cytosol)

13. N-Acetyl-D-Mannosamine Kinase (AMANK), EC 2.7.1.60
   Adenosine Triphosphate + N-Acetyl-D-Mannosamine => Proton + Adenosine Diphosphate + N-Acetyl-D-Mannosamine 6-Phosphate  (cytosol)
   Genes: GNE or NAGK
   Evidence: PMID 10330343, 10431835, 11308027
   Note: JLR - Kegg R02705

14. N-Acetylneuraminate 9-Phosphate Pyruvate-Lyase (Pyruvate-Phosphorylating) (ACNAM9PL), EC 2.5.1.56
   Water + N-Acetyl-D-Mannosamine 6-Phosphate + Phosphoenolpyruvate => Orthophosphate + N-Acetylneuraminate 9-Phosphate  (cytosol)
   Genes: NANS
   Evidence: PMID 10749855
   Note: EC-2.5.1.56 NCD

15. N-Acetylneuraminate 9-Phosphate Phosphohydrolase (ACNAMPH), EC 3.1.3.29
   Water + N-Acetylneuraminate 9-Phosphate => Orthophosphate + N-Acetylneuraminate  (cytosol)
   Genes: NANP or ACP5 or ACP6

16. CMP Sialic Acid Synthase (CMPSAS), EC 2.7.7.43
   N-Acetylneuraminate + Cytidine-5'-Triphosphate => Diphosphate + Cytidine-5'-Monophosphate-N-Acetyl-Beta-Neuraminate  (cytosol)
   Genes: CMAS
   Evidence: PMID 9689047

17. N-Acetylglucosamine 2-Epimerase (ACGAM2E), EC 5.1.3.8
   N-Acetyl-D-Glucosamine <=> N-Acetyl-D-Mannosamine  (cytosol)
   Genes: RENBP
   Evidence: PMID 12499362

18. N-Acetylglucosamine-6-Phosphate Deacetylase (AGDC), EC 3.5.1.25
   Water + N-Acetyl-D-Glucosamine 6-Phosphate => D-Glucosamine-6-Phosphate + Acetate  (cytosol)
   Genes: AMDHD2
   Note: acetylglucosamine phosphate deacetylase; acetylaminodeoxyglucosephosphate acetylhydrolase; 2-acetamido-2-deoxy-D-glucose-6-phosphate amidohydrolase

19. N-Acetylglucosamine-6-Phosphate Synthase (ACGAM6PSi), EC 2.3.1.4
   Acetyl Coenzyme A + D-Glucosamine-6-Phosphate => Proton + Coenzyme A + N-Acetyl-D-Glucosamine 6-Phosphate  (cytosol)
   Genes: GNPNAT1

20. Glucosamine-6-Phosphate Deaminase (G6PDA), EC 3.5.99.6
   Water + D-Glucosamine-6-Phosphate => Ammonium + D-Fructose 6-Phosphate  (cytosol)
   Genes: GNPDA2 or GNPDA1
   Evidence: PMID 9714720
   Note: Previously EC 5.3.1.10

21. Glutamine-Fructose-6-Phosphate Transaminase (GF6PTA), EC 2.6.1.16
   L-Glutamine + D-Fructose 6-Phosphate => L-Glutamate + D-Glucosamine-6-Phosphate  (cytosol)
   Genes: GFPT1 or GFPT2
   Evidence: PMID 10198162, 11842094, 1460020

22. Chitinase, Extracellular (CHTNASEe), EC 3.2.1.14
   2 Water + Chitin => 3 N-Acetyl-D-Glucosamine  (extracellular space)
   Genes: CHIA
   Evidence: PMID 11085997

23. CMP Sialic Acid Synthase, Nuclear (CMPSASn), EC 2.7.7.43
   N-Acetylneuraminate + Cytidine-5'-Triphosphate => Cytidine-5'-Monophosphate-N-Acetyl-Beta-Neuraminate + Diphosphate  (nucleus)
   Genes: CMAS
   Evidence: PMID 9689047

24. Hexokinase (D-Glucosamine:ATP) (HEX10), EC 2.7.1.1
   Adenosine Triphosphate + D-Glucosamine => Proton + Adenosine Diphosphate + D-Glucosamine-6-Phosphate  (cytosol)
   Genes: GCK or HK2 or HK1 or GCK or HKDC1 or HK1 or GCK or HK1 or HK1 or HK3 or HK1
   Note: D-Glucose, D-mannose, D-fructose, sorbitol and D-glucosamine can act as acceptors; ITP and dATP can act as donors. The liver isoenzyme has sometimes been called glucokinase.

25. UDP-N-Acetyl-D-Glucosamine 2-Epimerase (r0113), EC 5.1.3.14
   Water + Uridine-5'-Diphosphate-N-Acetyl-Alpha-D-Glucosamine => Proton + Uridine Diphosphate + N-Acetyl-D-Mannosamine  (endoplasmic reticulum)
   Genes: GNE
   Evidence: PMID 10431835, 15748884, 3740419, 4337336, 5063602, 5417402, 9305887, 9305888

26. Hexokinase (r0363), EC 2.7.1.1
   Iinosine-5'-Triphosphate + D-Glucosamine => Proton + Inosine-5'-Diphosphate + D-Glucosamine-6-Phosphate  (cytosol)
   Genes: HK1 or HK2 or HK3
   Evidence: PMID 16906315, 7061426, 7150652, 8717435

27. Hexokinase (r0364), EC 2.7.1.1
   Deoxyadenosine Triphosphate + D-Glucosamine => Proton + D-Glucosamine-6-Phosphate + Deoxyadenosine Diphosphate  (cytosol)
   Genes: HK1 or HK2 or HK3
   Evidence: PMID 16906315, 7061426, 7150652, 8717435

28. GDP-L-Fucose:NADP+ 4-Oxidoreductase (3, 5-Epimerizing) (r0782), EC 1.1.1.271
   Proton + Nicotinamide Adenine Dinucleotide - Reduced + Guanosine-5'-Diphosphate-4-Dehydro-6-Deoxy-Alpha-D-Mannose => Nicotinamide Adenine Dinucleotide + Guanosine-5'-Diphosphate-L-Fucose  (cytosol)
   Genes: GFUS
   Evidence: PMID 10410995, 2428310, 9603974

29. Chitinase (r1374)
   Water + 2 Chitin => 3 Chitobiose  (extracellular space)
   Genes: CHIT1 or CHIA
   Evidence: PMID 17267599

30. Transport Reaction (r1375)
   Chitobiose [extracellular space] => Chitobiose [lysosome]
   Evidence: PMID 17267599

31. Beta-N-Acetylhexosaminidase (r0013), EC 3.2.1.52
   Water + Chitobiose => 2 N-Acetyl-D-Glucosamine  (lysosome)
   Genes: HEXB and OGA and HEXA
   Evidence: PMID 10481922, 2423070, 6219664, 758959

32. UDP-D-Glucuronate Carboxy-Lyase (UDP-D-Xylose-Forming) (HMR_4124), EC 4.1.1.35
   Proton + Uridine-5'-Diphosphate-Glucuronate => Carbon Dioxide + Uridine-5'-Diphosphate-Alpha-D-Xylose  (endoplasmic reticulum)
   Genes: UXS1
   Evidence: PMID 11877387